An enzyme

The enzyme described above: Transferred to 1.10.9.1
EC 1.10.99.1
Class: Oxidoreductases > Acting on diphenols and related substances as donors > With unknown physiological acceptors

Comment
* Transferred entry: Now EC 1.10.9.1 plastoquinol-plastocyanin reductase

History
* EC 1.10.99.1 created 1984, deleted 2011
